Curated chemical-gene interactions, Comparative Toxicogenomics Database
Organism: Oncorhynchus mykiss

The compound binds to protein:
- ESR1 (PMID 11944962)

Compound: estradiol-17 beta-glucuronide (MeSH C025483)
